Automatic matches of the figure's words to Homo sapiens gene names (unchecked): EGF, EGFR, BAX
Automatic matches of the figure's words to Mus musculus gene names (unchecked): Egf, Egfr, Bax

Caption: (By pathway builder software).
Paper: Liver X receptors agonist GW3965 re-sensitizes gefitinib-resistant human non-small cell lung cancer cell to gefitinib treatment by inhibiting NF-κB in vitro. Yong Hu, et al. Oncotarget. 2017 Feb 28;8(9):15802-15814. PMC5362524, F8
Pathway figure: Liver X receptors agonist GW3965 re-sensitizes gefitinib-resistant human non-small cell lung cancer cell to gefitinib treatment by inhibiting NFKB in vitro
